Reaction: UDP-N-acetyl-D-galactosamine + G13197 <=> UDP + G13198
KEGG reaction R12819

## Equation
UDP-N-acetyl-D-galactosamine + G13197 <=> UDP + G13198

## Pathways
* Teichoic acid biosynthesis (map00552)

## Enzymes
* (EC 2.4.1.-)

## Orthologs
* teichoic acid N-acetylgalactosaminyltransferase (K25652)
